MNXR174081: beta-1,3-galactosyl-O-glycosyl-glycoprotein beta-1,3-N-acetylglucosaminyltransferase

Reaction: UDP (MNXM1102128) + N-ACETYL-ETCETERA-GALACTOSAMINYL-R (MNXM587394) = UDP-N-acetyl-alpha-D-glucosamine (MNXM1104529) + GALACTOSYL-BETA-GALACTOSAMINYL-R (MNXM521768)
Not balanced or not checked.
Compounds:
- UDP (MNXM1102128; chebi:58223), C9H11N2O12P2, charge -3, SMILES O=C1C=CN([C@@H]2O[C@H](COP(=O)([O-])OP(=O)([O-])[O-])[C@@H](O)[C@H]2O)C(=O)N1
- N-ACETYL-ETCETERA-GALACTOSAMINYL-R (MNXM587394; seedM:cpd27564), C33H54N4O22*3, charge 1, SMILES [*][NH2+][C@H](C([*])=O)C([*])O[C@H]1O[C@H](CO[C@@H]2O[C@H](CO)[C@@H](O)[C@H](O)[C@H]2NC(C)=O)[C@H](O)[C@H](O[C@@H]2O[C@H](CO)[C@H](O)[C@H](O[C@@H]3O[C@H](CO)[C@@H](O)[C@H](O)[C@H]3NC(C)=O)[C@H]2O)[C@H]1NC(C)=O
- UDP-N-acetyl-alpha-D-glucosamine (MNXM1104529; chebi:57705), C17H25N3O17P2, charge -2, SMILES CC(=O)N[C@H]1[C@@H](OP(=O)([O-])OP(=O)([O-])OC[C@H]2O[C@@H](N3C=CC(=O)NC3=O)[C@H](O)[C@@H]2O)O[C@H](CO)[C@@H](O)[C@@H]1O
- GALACTOSYL-BETA-GALACTOSAMINYL-R (MNXM521768; seedM:cpd27097), C22H37N2O16*, charge 0, SMILES [*]O[C@H]1O[C@H](CO[C@@H]2O[C@H](CO)[C@@H](O)[C@H](O)[C@H]2NC(C)=O)[C@H](O)[C@H](O[C@@H]2O[C@H](CO)[C@H](O)[C@H](O)[C@H]2O)[C@H]1NC(C)=O
EC numbers: 2.4.1.146 (beta-1,3-galactosyl-O-glycosyl-glycoprotein beta-1,3-N-acetylglucosaminyltransferase)

The same reaction in each source database:
- ModelSEED rxn17526 (beta-1,3-galactosyl-O-glycosyl-glycoprotein beta-1,3-N-acetylglucosaminyltransferase; 2.4.1.146-RXN.c; O-glycosyl-oligosaccharide-glycoprotein N-acetylglucosaminyltransferase II; UDP-N-acetyl-D-glucosamine:O-glycosyl-glycoprotein (N-acetyl-D-glucosamine to -D-galactose of beta-D-galactosyl-1,3-(N-acetyl-D-glucosaminyl-1,6)-N-acetyl-D-galactosaminyl-R) beta-1,3-N-acetyl-D-glucosaminyltransferase; UDP-N-acetyl-D-glucosamine:beta-D-galactosyl-(1->3)-[N-acetyl-D-glucosaminyl-(1->6)]-N-acetyl-D-galactosaminyl-R 3-beta-N-acetyl-D-glucosaminyltransferase; elongation 3beta-GalNAc-transferase; uridine diphosphoacetylglucosamine-mucin beta(1->3)-acetylglucosaminyltransferase (elongating)): UDP-N-acetylglucosamine + GALACTOSYL-BETA-GALACTOSAMINYL-R = UDP + H+ + N-ACETYL-ETCETERA-GALACTOSAMINYL-R
